Kcnj8 mouse PMID:17077304
Organism: Mus musculus
Type: Gene Ontology causal activity model
Gene products: Kcnj8

Activities:
1. activity of Kcnj8 [mutant phenotype: PMID 17077304]
   is causally upstream of or within response to xenobiotic stimulus [mutant phenotype: PMID 17077304]
2. activity of Kcnj8 [mutant phenotype: PMID 17077304]
   is causally upstream of or within adaptive immune response [mutant phenotype: PMID 17077304]
3. activity of Kcnj8 [mutant phenotype: PMID 17077304]
   is causally upstream of or within vasodilation [mutant phenotype: PMID 17077304]
4. activity of Kcnj8 [mutant phenotype: PMID 17077304]
   is causally upstream of or within response to cytokine [mutant phenotype: PMID 17077304]
5. activity of Kcnj8 [mutant phenotype: PMID 17077304]
   is causally upstream of or within response to lipopolysaccharide [mutant phenotype: PMID 17077304]